(4-octanoyl-5-oxo-2H-furan-3-yl)methyl phosphate (cpd32977) in ModelSEED biochemistry

formula C13H19O7P, charge -2, mass 318.263; SMILES CCCCCCCC(=O)C1=C(COP(=O)([O-])[O-])COC1=O; InChIKey DYLYMJPBHLUYSH-UHFFFAOYSA-L

MetaCyc CPD1UA-41

Formed in:
- 2-oxo-3-(phosphooxy)propyl 3-oxodecanoate => H2O + (4-octanoyl-5-oxo-2H-furan-3-yl)methyl phosphate (rxn43468)
- NADP + [(3S)-4-octanoyl-5-oxooxolan-3-yl]methyl phosphate => NADPH + H+ + (4-octanoyl-5-oxo-2H-furan-3-yl)methyl phosphate (rxn47225)